Pathway figure: Transcript levels of genes involved in the anthocyanin biosynthesis in D
Paper: Differential Accumulation of Anthocyanins in Dendrobium officinale Stems with Red and Green Peels. Zhenming Yu, et al. Int J Mol Sci. 2018 Oct;19(10):2857. PMC6212978, F4

Caption: Transcript levels of genes involved in the anthocyanin biosynthesis in D. officinale stems. (A) simplified model of the anthocyanin biosynthetic pathway; (B) qRT-PCR analysis of the transcript abundance of the anthocyanin biosynthesis-related genes in peels of green and red stems. Red/green expression ratio is equal to the ratio between the transcript levels of red stems and the transcript levels of green stems. ANS, anthocyanidin synthase; 4CL, 4-coumarate CoA ligase; C4H, cinnamate 4-hydroxylase; CHI, chalcone isomerase; CHS, chalcone synthase; DFR, Dihydroflavonol 4-reductase; F3H, flavanone 3-hydroxylase; F3′H, flavonoid 3′-hydroxylase; F3′5′H, flavonoid 3′5′-hydroxylase; FLS, flavonol synthase; PAL, phenylalanine ammonia lyase. p value of expression ratio between red and green stems is calculated with a student’s t-test.
